MNXR137538: mycolic-acid-conglomeration-flux

Reaction: Mycolate compounds (all) (MNXM1934) = alpha-meroacyl-1-mycolate (MNXM8290)
Not balanced or not checked.
Compounds:
- Mycolate compounds (all) (MNXM1934; biggM:rmyc)
- alpha-meroacyl-1-mycolate (MNXM8290; seedM:cpd16899)

The same reaction in each source database:
- ModelSEED rxn13497 (mycolic-acid-conglomeration-flux; MYCFLUX1): alpha-meroacyl-1-mycolate = mycolate compounds (all)
